Curated chemical-gene interactions, Comparative Toxicogenomics Database
Organism: Homo sapiens

Effects on cell and tissue processes:
- [Arsenic results in decreased humoral immune response mediated by circulating immunoglobulin] which results in decreased abundance of the compound, in Immune Sera (PMID 31051324)
- [Arsenic results in decreased immunoglobulin production involved in immunoglobulin-mediated immune response] which results in decreased abundance of the compound, in Immune Sera (PMID 31051324)

Compound: Diphtheria Antitoxin (MeSH D004166)
